A compound

[Properties]
* Formula: C16H14O5
* Exact mass: 286.0841
* Mol weight: 286.28

[Classification]
* Phytochemical compounds > Polyketides > Pyrones > Naphthopyrones

This compound is Quinquangulin.
KEGG compound C09044

[Cross-references]
* CAS: 64894-58-2
* PubChem: 11236
* ChEBI: 8731
* KNApSAcK: C00002444
* J-GLOBAL: J610.457F
